NAD(+) biosynthesis in Vibrio vulnificus (strain CMCP6)

Class: Cofactor biosynthesis

Sub-pathway: NAD(+) from deamido-NAD(+) (ammonia route)
Step 1 of 1: NH(3)-dependent NAD(+) synthetase, gene nadE (VV2_1599), UniProt Q8D3T7, EC 6.3.1.5
  deamido-NAD(+) + NH4(+) + ATP = AMP + diphosphate + NAD(+) + H(+) [RHEA:21188]
  Function: Catalyzes the ATP-dependent amidation of deamido-NAD to form NAD. Uses ammonia as a nitrogen source.
  Evidence for the pathway: by sequence model

Sub-pathway: nicotinate D-ribonucleotide from nicotinate
Step 1 of 1: Nicotinate phosphoribosyltransferase, gene pncB (VV1_2372), UniProt Q8DA38, EC 6.3.4.21
  5-phospho-alpha-D-ribose 1-diphosphate + nicotinate + ATP + H2O = nicotinate beta-D-ribonucleotide + ADP + phosphate + diphosphate [RHEA:36163]
  Evidence for the pathway: by sequence model

Sub-pathway: quinolinate from iminoaspartate
Step 1 of 1: Quinolinate synthase, gene nadA (VV1_2173), UniProt Q8DAM0, EC 2.5.1.72
  iminosuccinate + dihydroxyacetone phosphate => quinolinate + phosphate + 2 H2O + H(+) [RHEA:25888]
  Cofactors: [4Fe-4S] cluster
  Location: Cytoplasm
  Function: Catalyzes the condensation of iminoaspartate with dihydroxyacetone phosphate to form quinolinate.
  Evidence for the pathway: by sequence model
